Curated chemical-gene interactions, Comparative Toxicogenomics Database (part 9 of 14)
Organism: Mus musculus

- Palmitic Acid promotes the reaction [[sodium arsenite co-treated with the compound co-treated with Dexamethasone co-treated with INS1 protein] results in decreased expression of SIRT1 mRNA] (PMID 34968464)
- [Plant Extracts co-treated with INS1 protein co-treated with Dexamethasone co-treated with the compound] results in increased expression of NQO1 mRNA (PMID 27163856)
- [Plant Extracts co-treated with INS1 protein co-treated with Dexamethasone co-treated with the compound] results in increased expression of NQO1 protein (PMID 27163856)
- Plant Extracts inhibits the reaction [[INS1 protein co-treated with Dexamethasone co-treated with the compound] results in increased secretion of LEP protein] (PMID 27163856)
- potassium chromate(VI) inhibits the reaction [[INS1 protein co-treated with Dexamethasone co-treated with the compound] results in increased expression of PPARG protein] (PMID 24576443)
- Quercetin inhibits the reaction [[Dexamethasone co-treated with the compound co-treated with INS1 protein] results in increased expression of PPARG protein] (PMID 18586010)
- Quercetin inhibits the reaction [[Dexamethasone co-treated with the compound co-treated with INS1 protein] results in increased expression of SREBF1 protein] (PMID 18586010)
- Quercetin inhibits the reaction [[Dexamethasone co-treated with the compound co-treated with INS1 protein] results in increased phosphorylation of MAPK1 protein] (PMID 18586010)
- Quercetin inhibits the reaction [[Dexamethasone co-treated with the compound co-treated with INS1 protein] results in increased phosphorylation of MAPK3 protein] (PMID 18586010)
- [quinoxyfen co-treated with Dexamethasone co-treated with the compound co-treated with INS1 protein] results in increased expression of PLIN1 mRNA (PMID 34323617)
- [quinoxyfen co-treated with Dexamethasone co-treated with the compound co-treated with INS1 protein] results in increased expression of SDHA protein (PMID 34323617)
- Raloxifene Hydrochloride inhibits the reaction [[the compound co-treated with Dexamethasone co-treated with INS1 protein] results in increased expression of PPARG protein] (PMID 31470850)
- Ritonavir inhibits the reaction [[INS1 protein co-treated with the compound co-treated with Dexamethasone] results in increased expression of PPARG protein] (PMID 11101056)
- Ritonavir promotes the reaction [[INS1 protein co-treated with Dexamethasone co-treated with the compound] results in increased expression of SREBF1 protein] (PMID 11101056)
- [Roscovitine co-treated with Dexamethasone co-treated with the compound co-treated with INS1 protein] results in increased expression of PPARA mRNA (PMID 34323617)
- [Roscovitine co-treated with Dexamethasone co-treated with the compound co-treated with INS1 protein] results in increased expression of PPARGC1A mRNA (PMID 34323617)
- [Rosiglitazone co-treated with the compound co-treated with Dexamethasone co-treated with INS1 protein] results in increased expression of LEP mRNA (PMID 23086663)
- [Rosiglitazone co-treated with the compound co-treated with Dexamethasone co-treated with INS1 protein] results in increased expression of LPL mRNA (PMID 23086663)
- [Rosiglitazone co-treated with the compound co-treated with Dexamethasone co-treated with INS1 protein] results in increased expression of NRF1 mRNA (PMID 32417366)
- [Rosiglitazone co-treated with the compound co-treated with Dexamethasone co-treated with INS1 protein] results in increased expression of PPARGC1A protein (PMID 32417366)
- [Rosiglitazone co-treated with the compound co-treated with Dexamethasone co-treated with INS1 protein] results in increased expression of PRDM16 mRNA (PMID 32417366)
- [Rosiglitazone co-treated with the compound co-treated with Dexamethasone co-treated with INS1 protein] results in increased expression of PRDM16 protein (PMID 32417366)
- [Rosiglitazone co-treated with the compound co-treated with Dexamethasone co-treated with INS1 protein] results in increased expression of TFAM mRNA (PMID 32417366)
- [Rosiglitazone co-treated with the compound co-treated with Dexamethasone co-treated with INS1 protein] results in increased expression of UCP1 protein (PMID 32417366)
- [Rosiglitazone co-treated with Dexamethasone co-treated with the compound co-treated with INS1 protein] results in increased expression of PLIN1 mRNA (PMID 34323617)
- [Rosiglitazone co-treated with Dexamethasone co-treated with the compound co-treated with INS1 protein] results in increased expression of PPARA mRNA (PMID 34323617)
- [Rosiglitazone co-treated with Dexamethasone co-treated with the compound co-treated with INS1 protein] results in increased expression of PPARGC1A mRNA (PMID 34323617)
- [Rosiglitazone co-treated with Dexamethasone co-treated with the compound co-treated with INS1 protein] results in increased expression of SDHA protein (PMID 34323617)
- Rosiglitazone promotes the reaction [[Dexamethasone co-treated with INS1 protein co-treated with the compound] results in increased expression of LPL mRNA] (PMID 29094436)
- Rosiglitazone promotes the reaction [[Dexamethasone co-treated with INS1 protein co-treated with the compound] results in increased expression of PPARG mRNA] (PMID 29094436)
- Rosiglitazone promotes the reaction [[Dexamethasone co-treated with INS1 protein co-treated with the compound] results in increased expression of PPARG protein] (PMID 29094436)
- Rosiglitazone promotes the reaction [[INS1 protein co-treated with Dexamethasone co-treated with the compound] results in increased expression of PPARG mRNA] (PMID 26972250)
- rotenoisin A inhibits the reaction [[INS1 protein co-treated with Dexamethasone co-treated with the compound] results in increased expression of LPL protein] (PMID 30446312)
- rotenoisin A inhibits the reaction [[INS1 protein co-treated with Dexamethasone co-treated with the compound] results in increased expression of PPARG mRNA] (PMID 30446312)
- rotenoisin A inhibits the reaction [[INS1 protein co-treated with Dexamethasone co-treated with the compound] results in increased expression of PPARG protein] (PMID 30446312)
- Silybin inhibits the reaction [[the compound co-treated with Dexamethasone co-treated with INS1 protein] results in decreased expression of KLF2 mRNA] (PMID 25559859)
- Silybin inhibits the reaction [[the compound co-treated with Dexamethasone co-treated with INS1 protein] results in increased expression of KLF4 mRNA] (PMID 25559859)
- Silybin inhibits the reaction [[the compound co-treated with Dexamethasone co-treated with INS1 protein] results in increased expression of KLF5 mRNA] (PMID 25559859)
- Silybin inhibits the reaction [[the compound co-treated with Dexamethasone co-treated with INS1 protein] results in increased expression of LPIN1 protein] (PMID 25559859)
- Silybin inhibits the reaction [[the compound co-treated with Dexamethasone co-treated with INS1 protein] results in increased expression of PPARG protein] (PMID 25559859)
- Silybin inhibits the reaction [[the compound co-treated with Dexamethasone co-treated with INS1 protein] results in increased phosphorylation of MAPK1 protein] (PMID 25559859)
- Silybin inhibits the reaction [[the compound co-treated with Dexamethasone co-treated with INS1 protein] results in increased phosphorylation of MAPK3 protein] (PMID 25559859)
- Silybin inhibits the reaction [[the compound co-treated with Dexamethasone co-treated with INS1 protein] results in increased phosphorylation of RB1 protein] (PMID 25559859)
- [sodium arsenite co-treated with the compound co-treated with Dexamethasone co-treated with INS1 protein] results in decreased expression of LEP mRNA (PMID 34968464)
- [sodium arsenite co-treated with the compound co-treated with Dexamethasone co-treated with INS1 protein] results in decreased expression of NFYC mRNA (PMID 34968464)
- [sodium arsenite co-treated with the compound co-treated with Dexamethasone co-treated with INS1 protein] results in decreased expression of PPARG mRNA (PMID 34968464)
- [sodium arsenite co-treated with the compound co-treated with Dexamethasone co-treated with INS1 protein] results in decreased expression of SIRT1 mRNA (PMID 34968464)
- [sodium arsenite co-treated with the compound co-treated with Dexamethasone co-treated with INS1 protein] results in decreased expression of SREBF1 mRNA (PMID 34968464)
- [sodium arsenite co-treated with the compound co-treated with Dexamethasone co-treated with INS1 protein] results in decreased expression of TFAP2B mRNA (PMID 34968464)
- [sodium arsenite co-treated with the compound co-treated with Dexamethasone co-treated with INS1 protein] results in decreased secretion of LEP protein (PMID 34968464)
- [sodium arsenite co-treated with Palmitic Acid co-treated with the compound co-treated with Dexamethasone co-treated with INS1 protein] results in decreased expression of and results in decreased secretion of LEP protein (PMID 34968464)
- [sodium arsenite co-treated with Palmitic Acid co-treated with the compound co-treated with Dexamethasone co-treated with INS1 protein] results in decreased expression of LEP mRNA (PMID 34968464)
- [sodium arsenite co-treated with Palmitic Acid co-treated with the compound co-treated with Dexamethasone co-treated with INS1 protein] results in decreased expression of NFYC mRNA (PMID 34968464)
- [sodium arsenite co-treated with Palmitic Acid co-treated with the compound co-treated with Dexamethasone co-treated with INS1 protein] results in decreased expression of PPARG mRNA (PMID 34968464)
- sodium arsenite inhibits the reaction [[Dexamethasone co-treated with the compound co-treated with INS1 protein] results in increased expression of PPARG mRNA] (PMID 23152186)
- sodium arsenite promotes the reaction [[Palmitic Acid co-treated with the compound co-treated with Dexamethasone co-treated with INS1 protein] results in decreased expression of LEP mRNA] (PMID 34968464)
- sodium arsenite promotes the reaction [[Palmitic Acid co-treated with the compound co-treated with Dexamethasone co-treated with INS1 protein] results in decreased expression of SIRT1 mRNA] (PMID 34968464)
- T 0070907 inhibits the reaction [[Rosiglitazone co-treated with the compound co-treated with Dexamethasone co-treated with INS1 protein] results in increased expression of LEP mRNA] (PMID 23086663)
- T 0070907 inhibits the reaction [[Rosiglitazone co-treated with the compound co-treated with Dexamethasone co-treated with INS1 protein] results in increased expression of LPL mRNA] (PMID 23086663)
- T 0070907 inhibits the reaction [[triflumizol co-treated with the compound co-treated with Dexamethasone co-treated with INS1 protein] results in increased expression of LEP mRNA] (PMID 23086663)
- T 0070907 inhibits the reaction [[triflumizol co-treated with the compound co-treated with Dexamethasone co-treated with INS1 protein] results in increased expression of LPL mRNA] (PMID 23086663)
- [tetrabromobisphenol A co-treated with Dexamethasone co-treated with the compound co-treated with INS1 protein] results in increased expression of PLIN1 mRNA (PMID 34323617)
- [tetrabromobisphenol A co-treated with Dexamethasone co-treated with the compound co-treated with INS1 protein] results in increased expression of PPARA mRNA (PMID 34323617)
- [tetrabromobisphenol A co-treated with Dexamethasone co-treated with the compound co-treated with INS1 protein] results in increased expression of PPARG mRNA (PMID 34323617)
- Tetrachlorodibenzodioxin inhibits the reaction [[Dexamethasone co-treated with Rosiglitazone co-treated with the compound co-treated with INS1 protein] results in decreased expression of KLF4 mRNA] (PMID 16054899)
- Tetrachlorodibenzodioxin inhibits the reaction [[Dexamethasone co-treated with Rosiglitazone co-treated with the compound co-treated with INS1 protein] results in decreased expression of KLF5 mRNA] (PMID 16054899)
- Tetrachlorodibenzodioxin inhibits the reaction [[Dexamethasone co-treated with Rosiglitazone co-treated with the compound co-treated with INS1 protein] results in decreased expression of MARCKS mRNA] (PMID 16054899)
- Tetrachlorodibenzodioxin inhibits the reaction [[Dexamethasone co-treated with Rosiglitazone co-treated with the compound co-treated with INS1 protein] results in decreased expression of OGN mRNA] (PMID 16054899)
- Tetrachlorodibenzodioxin inhibits the reaction [[Dexamethasone co-treated with Rosiglitazone co-treated with the compound co-treated with INS1 protein] results in decreased expression of PDGFRB mRNA] (PMID 16054899)
- Tetrachlorodibenzodioxin inhibits the reaction [[Dexamethasone co-treated with Rosiglitazone co-treated with the compound co-treated with INS1 protein] results in decreased expression of PLTP mRNA] (PMID 16054899)
- Tetrachlorodibenzodioxin inhibits the reaction [[Dexamethasone co-treated with Rosiglitazone co-treated with the compound co-treated with INS1 protein] results in decreased expression of TIMP1 mRNA] (PMID 16054899)
- Tetrachlorodibenzodioxin inhibits the reaction [[Dexamethasone co-treated with Rosiglitazone co-treated with the compound co-treated with INS1 protein] results in decreased expression of TIMP2 mRNA] (PMID 16054899)
- Tetrachlorodibenzodioxin inhibits the reaction [[Dexamethasone co-treated with Rosiglitazone co-treated with the compound co-treated with INS1 protein] results in decreased expression of TNFRSF11B mRNA] (PMID 16054899)
- Tetrachlorodibenzodioxin inhibits the reaction [[Dexamethasone co-treated with Rosiglitazone co-treated with the compound co-treated with INS1 protein] results in decreased expression of TUBA1A mRNA] (PMID 16054899)
- Tetrachlorodibenzodioxin inhibits the reaction [[Dexamethasone co-treated with Rosiglitazone co-treated with the compound co-treated with INS1 protein] results in decreased expression of VCAM1 mRNA] (PMID 16054899)
- Tetrachlorodibenzodioxin inhibits the reaction [[Dexamethasone co-treated with Rosiglitazone co-treated with the compound co-treated with INS1 protein] results in increased expression of IRS2 mRNA] (PMID 16054899)
- Tetrachlorodibenzodioxin inhibits the reaction [[Dexamethasone co-treated with Rosiglitazone co-treated with the compound co-treated with INS1 protein] results in increased expression of LDHB mRNA] (PMID 16054899)
- Tetrachlorodibenzodioxin inhibits the reaction [[Dexamethasone co-treated with Rosiglitazone co-treated with the compound co-treated with INS1 protein] results in increased expression of LGALS1 mRNA] (PMID 16054899)
- Tetrachlorodibenzodioxin inhibits the reaction [[Dexamethasone co-treated with Rosiglitazone co-treated with the compound co-treated with INS1 protein] results in increased expression of LPL mRNA] (PMID 16054899)
- Tetrachlorodibenzodioxin inhibits the reaction [[Dexamethasone co-treated with Rosiglitazone co-treated with the compound co-treated with INS1 protein] results in increased expression of MAPK4 mRNA] (PMID 16054899)
- Tetrachlorodibenzodioxin inhibits the reaction [[Dexamethasone co-treated with Rosiglitazone co-treated with the compound co-treated with INS1 protein] results in increased expression of MGLL mRNA] (PMID 16054899)
- Tetrachlorodibenzodioxin inhibits the reaction [[Dexamethasone co-treated with Rosiglitazone co-treated with the compound co-treated with INS1 protein] results in increased expression of MGST1 mRNA] (PMID 16054899)
- Tetrachlorodibenzodioxin inhibits the reaction [[Dexamethasone co-treated with Rosiglitazone co-treated with the compound co-treated with INS1 protein] results in increased expression of NAMPT mRNA] (PMID 16054899)
- Tetrachlorodibenzodioxin inhibits the reaction [[Dexamethasone co-treated with Rosiglitazone co-treated with the compound co-treated with INS1 protein] results in increased expression of ORM1 mRNA] (PMID 16054899)
- Tetrachlorodibenzodioxin inhibits the reaction [[Dexamethasone co-treated with Rosiglitazone co-treated with the compound co-treated with INS1 protein] results in increased expression of ORM2 mRNA] (PMID 16054899)
- Tetrachlorodibenzodioxin inhibits the reaction [[Dexamethasone co-treated with Rosiglitazone co-treated with the compound co-treated with INS1 protein] results in increased expression of ORM3 mRNA] (PMID 16054899)
- Tetrachlorodibenzodioxin inhibits the reaction [[Dexamethasone co-treated with Rosiglitazone co-treated with the compound co-treated with INS1 protein] results in increased expression of PCX mRNA] (PMID 16054899)
- Tetrachlorodibenzodioxin inhibits the reaction [[Dexamethasone co-treated with Rosiglitazone co-treated with the compound co-treated with INS1 protein] results in increased expression of PLIN2 mRNA] (PMID 16054899)
- Tetrachlorodibenzodioxin inhibits the reaction [[Dexamethasone co-treated with Rosiglitazone co-treated with the compound co-treated with INS1 protein] results in increased expression of PLXNA2 mRNA] (PMID 16054899)
- Tetrachlorodibenzodioxin inhibits the reaction [[Dexamethasone co-treated with Rosiglitazone co-treated with the compound co-treated with INS1 protein] results in increased expression of PPARG mRNA] (PMID 16054899)
- Tetrachlorodibenzodioxin inhibits the reaction [[Dexamethasone co-treated with Rosiglitazone co-treated with the compound co-treated with INS1 protein] results in increased expression of PTP4A1 mRNA] (PMID 16054899)
- Tetrachlorodibenzodioxin inhibits the reaction [[Dexamethasone co-treated with Rosiglitazone co-treated with the compound co-treated with INS1 protein] results in increased expression of SCD1 mRNA] (PMID 16054899)
- Tetrachlorodibenzodioxin inhibits the reaction [[Dexamethasone co-treated with Rosiglitazone co-treated with the compound co-treated with INS1 protein] results in increased expression of SERPINE1 mRNA] (PMID 16054899)
- Tetrachlorodibenzodioxin inhibits the reaction [[Dexamethasone co-treated with Rosiglitazone co-treated with the compound co-treated with INS1 protein] results in increased expression of SLC4A4 mRNA] (PMID 16054899)
- Tetrachlorodibenzodioxin inhibits the reaction [[Dexamethasone co-treated with Rosiglitazone co-treated with the compound co-treated with INS1 protein] results in increased expression of SREBF1 mRNA] (PMID 16054899)
- Tetrachlorodibenzodioxin inhibits the reaction [[Dexamethasone co-treated with Rosiglitazone co-treated with the compound co-treated with INS1 protein] results in increased expression of TEAD4 mRNA] (PMID 16054899)
- Tetrachlorodibenzodioxin inhibits the reaction [[Dexamethasone co-treated with Rosiglitazone co-treated with the compound co-treated with INS1 protein] results in increased expression of TOB1 mRNA] (PMID 16054899)
- Tetrachlorodibenzodioxin inhibits the reaction [[Dexamethasone co-treated with Rosiglitazone co-treated with the compound co-treated with INS1 protein] results in increased expression of XDH mRNA] (PMID 16054899)
- Tetrachlorodibenzodioxin promotes the reaction [[Dexamethasone co-treated with Rosiglitazone co-treated with the compound co-treated with INS1 protein] results in decreased expression of PCDH7 mRNA] (PMID 16054899)
- TNF protein inhibits the reaction [[Zinc co-treated with Nickel co-treated with Cobalt co-treated with the compound co-treated with Dexamethasone co-treated with INS1 protein] results in increased expression of MMP3 mRNA] (PMID 23503329)
- TNF protein inhibits the reaction [[Zinc co-treated with Nickel co-treated with Cobalt co-treated with the compound co-treated with Dexamethasone co-treated with INS1 protein] results in increased expression of PF4 mRNA] (PMID 23503329)
- TNF protein promotes the reaction [[Zinc co-treated with Nickel co-treated with Cobalt co-treated with the compound co-treated with Dexamethasone co-treated with INS1 protein] results in decreased expression of MMP13 mRNA] (PMID 23503329)
- TNF protein promotes the reaction [[Zinc co-treated with Nickel co-treated with Cobalt co-treated with the compound co-treated with Dexamethasone co-treated with INS1 protein] results in decreased expression of MMP1A mRNA] (PMID 23503329)
- TNF protein promotes the reaction [[Zinc co-treated with Nickel co-treated with Cobalt co-treated with the compound co-treated with Dexamethasone co-treated with INS1 protein] results in decreased expression of MMP9 mRNA] (PMID 23503329)
- TNF protein promotes the reaction [[Zinc co-treated with Nickel co-treated with Cobalt co-treated with the compound co-treated with Dexamethasone co-treated with INS1 protein] results in decreased expression of VCAM1 mRNA] (PMID 23503329)
- [triflumizol co-treated with the compound co-treated with Dexamethasone co-treated with INS1 protein] results in increased expression of LEP mRNA (PMID 23086663)
- [triflumizol co-treated with the compound co-treated with Dexamethasone co-treated with INS1 protein] results in increased expression of LPL mRNA (PMID 23086663)
- [Triiodothyronine co-treated with Rosiglitazone co-treated with INS1 protein co-treated with Dexamethasone co-treated with the compound] results in increased expression of UCP1 mRNA (PMID 26972250)
- [triphenyl phosphate co-treated with Dexamethasone co-treated with the compound co-treated with INS1 protein] results in increased expression of PLIN1 mRNA (PMID 34323617)
- [triphenyl phosphate co-treated with Dexamethasone co-treated with the compound co-treated with INS1 protein] results in increased expression of PPARA mRNA (PMID 34323617)
- [triphenyl phosphate co-treated with Dexamethasone co-treated with the compound co-treated with INS1 protein] results in increased expression of PPARG mRNA (PMID 34323617)
- [Zeranol co-treated with INS1 protein co-treated with the compound co-treated with Dexamethasone] results in decreased expression of TRPC6 protein (PMID 33689779)
- [Zeranol co-treated with INS1 protein co-treated with the compound co-treated with Dexamethasone] results in decreased expression of TRPV1 protein (PMID 33689779)
- [Zinc co-treated with Nickel co-treated with Cobalt co-treated with the compound co-treated with Dexamethasone co-treated with INS1 protein] results in decreased expression of MMP13 mRNA (PMID 23503329)
- [Zinc co-treated with Nickel co-treated with Cobalt co-treated with the compound co-treated with Dexamethasone co-treated with INS1 protein] results in decreased expression of MMP1A mRNA (PMID 23503329)
- [Zinc co-treated with Nickel co-treated with Cobalt co-treated with the compound co-treated with Dexamethasone co-treated with INS1 protein] results in decreased expression of MMP9 mRNA (PMID 23503329)
- [Zinc co-treated with Nickel co-treated with Cobalt co-treated with the compound co-treated with Dexamethasone co-treated with INS1 protein] results in decreased expression of VCAM1 mRNA (PMID 23503329)
- [Zinc co-treated with Nickel co-treated with Cobalt co-treated with the compound co-treated with Dexamethasone co-treated with INS1 protein] results in increased expression of MMP3 mRNA (PMID 23503329)
- [Zinc co-treated with Nickel co-treated with Cobalt co-treated with the compound co-treated with Dexamethasone co-treated with INS1 protein] results in increased expression of PF4 mRNA (PMID 23503329)
- alisol B promotes the reaction [[Colforsin co-treated with the compound] results in increased phosphorylation of MAP2K1 protein] (PMID 28051915)
- [Colforsin co-treated with the compound] results in increased phosphorylation of MAP2K1 protein (PMID 28051915)
- alisol B promotes the reaction [[Colforsin co-treated with the compound] results in increased phosphorylation of MAP2K2 protein] (PMID 28051915)
- [Colforsin co-treated with the compound] results in increased phosphorylation of MAP2K2 protein (PMID 28051915)
- 2-(2-amino-3-methoxyphenyl)-4H-1-benzopyran-4-one inhibits the reaction [[chaetocin co-treated with the compound] results in increased phosphorylation of MAPK1 protein] (PMID 26748310)
- alisol B promotes the reaction [[Colforsin co-treated with the compound] results in increased phosphorylation of MAPK1 protein] (PMID 28051915)
- [chaetocin co-treated with the compound] results in increased phosphorylation of MAPK1 protein (PMID 26748310)
- [Colforsin co-treated with the compound] results in increased phosphorylation of MAPK1 protein (PMID 28051915)
- 2-(2-amino-3-methoxyphenyl)-4H-1-benzopyran-4-one inhibits the reaction [[chaetocin co-treated with the compound] results in increased phosphorylation of MAPK3 protein] (PMID 26748310)
- alisol B promotes the reaction [[Colforsin co-treated with the compound] results in increased phosphorylation of MAPK3 protein] (PMID 28051915)
- [chaetocin co-treated with the compound] results in increased phosphorylation of MAPK3 protein (PMID 26748310)
- [Colforsin co-treated with the compound] results in increased phosphorylation of MAPK3 protein (PMID 28051915)
- 2-(2-amino-3-methoxyphenyl)-4H-1-benzopyran-4-one inhibits the reaction [chaetocin inhibits the reaction [the compound results in increased expression of MITF protein]] (PMID 26748310)
- alisol B inhibits the reaction [[Colforsin co-treated with the compound] results in increased expression of MITF mRNA] (PMID 28051915)
- alisol B inhibits the reaction [[Colforsin co-treated with the compound] results in increased expression of MITF protein] (PMID 28051915)
- chaetocin inhibits the reaction [the compound results in increased expression of MITF protein] (PMID 26748310)
- [Colforsin co-treated with the compound] results in increased expression of MITF mRNA (PMID 28051915)
- [Colforsin co-treated with the compound] results in increased expression of MITF protein (PMID 28051915)
- cordycepin inhibits the reaction [the compound results in increased expression of MITF protein] (PMID 21972008)
- [the compound co-treated with 8-bromocyclic GMP] results in increased expression of PDE5A protein (PMID 20613715)
- [the compound co-treated with 8-bromocyclic GMP] results in increased expression of PDE5A protein modified form (PMID 20613715)
- the compound inhibits the reaction [PDE7B protein results in increased hydrolysis of Cyclic AMP] (PMID 10618442, 10872825)
- [Dexamethasone co-treated with the compound] results in increased expression of PPARG protein (PMID 16971554)
- Tetrachlorodibenzodioxin inhibits the reaction [[Dexamethasone co-treated with the compound] results in increased expression of PPARG protein] (PMID 16971554)
- the compound results in increased phosphorylation of and results in increased activity of PRKAA1 protein (PMID 18390901)
- Orlistat inhibits the reaction [the compound results in increased phosphorylation of and results in increased activity of PRKAA1 protein] (PMID 18390901)
- [Sodium, Dietary deficiency results in increased susceptibility to the compound] which results in increased secretion of REN protein (PMID 10432392)
- [the compound co-treated with 8-bromocyclic GMP] results in increased expression of SCNN1B protein (PMID 20613715)
- the compound results in increased expression of and results in increased activity of TYR protein (PMID 26748310)
- alisol B inhibits the reaction [[Colforsin co-treated with the compound] results in increased activity of TYR protein] (PMID 28051915)
- alisol B inhibits the reaction [[Colforsin co-treated with the compound] results in increased expression of TYR mRNA] (PMID 28051915)
- chaetocin inhibits the reaction [the compound results in increased activity of TYR protein] (PMID 26748310)
- chaetocin inhibits the reaction [the compound results in increased expression of and results in increased activity of TYR protein] (PMID 26748310)
- chaetocin inhibits the reaction [the compound results in increased expression of TYR mRNA] (PMID 26748310)
- [Colforsin co-treated with the compound] results in increased activity of TYR protein (PMID 28051915)
- [Colforsin co-treated with the compound] results in increased expression of TYR mRNA (PMID 28051915)
- cordycepin inhibits the reaction [the compound results in increased expression of TYR mRNA] (PMID 21972008)
- glabridin inhibits the reaction [[Colforsin co-treated with the compound] results in increased activity of TYR protein] (PMID 28051915)
- chaetocin inhibits the reaction [the compound results in increased expression of TYRP1 mRNA] (PMID 26748310)

Effects on cell and tissue processes:
- the compound results in decreased 3',5'-cyclic-AMP phosphodiesterase activity, in Leydig Cells, Cell Line (PMID 26377646)
- [licarin A affects the susceptibility to [INS protein co-treated with the compound co-treated with Dexamethasone]] which results in increased activation of protein kinase A activity, in Mesenchymal Stem Cells, Cell Line, Tumor (PMID 29288687)
- [N-(2-(4-bromocinnamylamino)ethyl)-5-isoquinolinesulfonamide affects the susceptibility to [INS protein co-treated with the compound co-treated with Dexamethasone]] which results in decreased activation of protein kinase A activity, in Mesenchymal Stem Cells, Cell Line, Tumor (PMID 29288687)

Compound: 1-Methyl-3-isobutylxanthine (MeSH D015056)
